EC 1.14.13.16, cyclopentanone monooxygenase (SABIO-RK enzyme)
Other names: cyclopentanone,NADPH:oxygen oxidoreductase (5-hydroxylating, lactonizing); cyclopentanone oxygenase
Class: Oxidoreductases > Acting on paired donors with incorporation of molecular oxygen > With NADH or NADPH as one donor, and incorporation of one atom of oxygen

Reactions measured:
- H+ + NADPH + O2 + Cyclopentanone <-> H2O + NADP+ + 5-Valerolactone